Glycodeoxycholate (cpd03245) in ModelSEED biochemistry

formula C26H42NO5, charge -1, mass 448.0; SMILES C[C@H](CCC(=O)NCC(=O)[O-])[C@H]1CC[C@H]2[C@@H]3CC[C@@H]4C[C@H](O)CC[C@]4(C)[C@H]3C[C@H](O)[C@]12C; InChIKey WVULKSPCQVQLCU-BUXLTGKBSA-M

Synonyms: Glycodeoxycholic acid; glycodeoxycholic acid; {[(3alpha,5beta,12alpha)-3,12-dihydroxy-24-oxocholan-24-yl]amino}acetate

KEGG C05464; MetaCyc GLYCODEOXYCHOLIC_ACID; ChEBI 82982

Formed in:
- H2O [inside] + ATP [inside] + GSH [inside] + Glycodeoxycholate [inside] <=> ADP [inside] + Phosphate [inside] + GSH [outside] + H+ [inside] + Glycodeoxycholate [outside] (rxn56078)
Consumed in:
- H2O + Glycodeoxycholate <=> Glycine + Deoxycholate (rxn03094, EC 3.5.1.24)